Organism: not recorded
Copies in the complex: 2

## Function
Converts alpha-aldose to the beta-anomer.

## Reactions catalysed
Acetyl-CoA + Water + Oxalacetic acid => Citric acid + Coenzyme A

Enzyme or complex: Citrate synthase, mitochondrial (Aldose 1-epimerase, Solyc02g087800.2, UniProt K4BBT6)